ModelSEED model template for human. Each reaction is followed by the functional roles that bring it into a model.

NADP + Geissoschizine <=> NADPH + 4,21-Dehydrogeissoschizine (rxn02722; conditional)
4,21-Dehydrogeissoschizine <=> H+ + Cathenamine (rxn04078; gapfilling)
NADPH + 2 H+ + Cathenamine <=> NADP + Ajmalicine (rxn04079; gapfilling)
H2O + Polyneuridine aldehyde <=> CO2 + Methanol + 16-Epivellosimine (rxn04058; conditional)
16-Epivellosimine <=> Vellosimine (rxn04059; gapfilling)
NADP + Sarpagan-17-ol <=> NADPH + H+ + Vellosimine (rxn04060; conditional)
  requires: vellosimine dehydrogenase (EC 1.1.1.273)
NADPH + O2 + 2 H+ + Sarpagan-17-ol <=> H2O + NADP + Sarpagine (rxn04061; conditional)
Dialdehyde <=> H2O + 4,21-Dehydrocorynantheine aldehyde (rxn04077; gapfilling)
4,21-Dehydrocorynantheine aldehyde <=> 4,21-Dehydrogeissoschizine (rxn04057; gapfilling)
4,21-Dehydrogeissoschizine <=> 19-epi-Cathenamine (rxn04104; gapfilling)
NADPH + H+ + 19-epi-Cathenamine <=> NADP + 19-epi-Ajmalicine (rxn04105; gapfilling)
NADP + 1,2-Dihydrovomilenine <=> NADPH + H+ + Vomilenine (rxn04108; conditional)
NADPH + 2 H+ + Cathenamine <=> NADP + Tetrahydroalstonine (rxn04080; gapfilling)

These steps belong to the pathway Indole alkaloid biosynthesis.